Relations of Homo sapiens ANKRD22 in Comparative Toxicogenomics Database, through Pathway Commons
This database curates links between chemicals and genes. Its gene-to-gene pairs are inferred by rule, often only because both genes are linked to the same chemical, so the cited papers may not show a direct effect.

ANKRD22 has its expression controlled by NOG [PMID 27188386].
ANKRD22 is affected by 17beta-estradiol [PMID 20660070]; Arsenic [PMID 32525701]; CGP 52608 [PMID 28238834]; FREE Fe [PMID 20368581]; Iron [PMID 20368581]; Vitamin D metabolite [PMID 20368581]; all-trans-retinoic acid [PMID 23830798, 33167477]; arsenite(3-) [PMID 32076005]; benzo[a]pyrene [PMID 27901495]; bisphenol A [PMID 31601247]; bisphenol F [PMID 31601247]; calcitriol [PMID 21592394]; cisplatin [PMID 27594783]; dorsomorphin [PMID 27188386]; gadodiamide [PMID 20959327]; lipopolysaccharide [PMID 18192897]; oxaliplatin [PMID 16510598]; panobinostat [PMID 27188386]; perfluorooctanoic acid [PMID 36326898]; phenylmercury acetate [PMID 26272509, 27188386]; progesterone [PMID 20660070]; protein kinase inhibitor [PMID 28003376]; sulforaphane [PMID 26833863]; testosterone [PMID 21592394]; trichostatin A [PMID 24935251].
ANKRD22 is affected by valproic acid [PMID 24383497, 26272509, 27188386]; zoledronic acid [PMID 24714768].
ANKRD22 is in a complex with RORA.